# Dynamin-1-like protein (gene DNM1L, UniProt Q2KIA5, BMDBP00182)

Organism: Bos taurus
Type: enzyme
EC: 3.6.5.5
General function: Involved in GTP binding
Specific function: Functions in mitochondrial and peroxisomal division. Mediates membrane fission through oligomerization into membrane-associated tubular structures that wrap around the scission site to constrict and sever the mitochondrial membrane through a GTP hydrolysis-dependent mechanism. The specific recruitment at scission sites is mediated by membrane receptors like MFF, MIEF1 and MIEF2 for mitochondrial membranes. While the recruitment by the membrane receptors is GTP-dependent, the following hydrolysis of GTP induces the dissociation from the receptors and allows DNM1L filaments to curl into closed rings that are probably sufficient to sever a double membrane. Through its function in mitochondrial division, ensures the survival of at least some types of postmitotic neurons, including Purkinje cells, by suppressing oxidative damage. Required for normal brain development, including that of cerebellum. Facilitates developmentally regulated apoptosis during neural tube formation. Required for a normal rate of cytochrome c release and caspase activation during apoptosis; this requirement may depend upon the cell type and the physiological apoptotic cues. Plays an important role in mitochondrial fission during mitosis. Required for formation of endocytic vesicles. Proposed to regulate synaptic vesicle membrane dynamics through association with BCL2L1 isoform Bcl-X(L) which stimulates its GTPase activity in synaptic vesicles; the function may require its recruitment by MFF to clathrin-containing vesicles. Required for programmed necrosis execution.

## Associated metabolites
Phosphate